Necroptosis by histone modification in cancer
Necroptosis in cancer: insight from epigenetic, post-transcriptional and post-translational modifications. Jinxin Tang, et al. J Hematol Oncol. 2025;18(NA). PMC12312280, F5

Regulation of necroptosis by histone modification in cancer. In primary breast cancer, the promoter regions of RIPK3 and TNF-α are marked by G9a-mediated silencing modifications H3K9me2 and H3K27me3, leading to the inhibition of necroptosis. In contrast, in recurrent breast cancer, the promoter region of RIPK3 is enriched with activating modifications H3K4me3 and H3K9Ac, rendering these cells highly susceptible to necroptosis under cysteine deprivation conditions. However, in other contexts, elevated RIPK3 expression promotes cell proliferation through the regulation of P53 and YAP/TAZ pathways. In AML, inhibition of KDM2B increases the H3K4me3 level at the RIPK1 promoter, thereby enhancing RIPK1 expression and promoting necroptosis. Similarly, in gastric cancer, MAT2A-mediated accumulation of the methyl donor SAM also increases the H3K4me3 level within the RIPK1 promoter region, resulting in enhanced RIPK1 expression and necroptosis

Possible Homo sapiens genes, matched automatically to the figure's text: RIPK3, RIPK1, KDM2B, MAT2A
Possible Mus musculus genes, matched automatically to the figure's text: Ripk3, Ripk1, Kdm2b, Mat2a
